Pathway figure: This figure systematically illustrates the multi-pathway molecular mechanisms underlying the development and progression of pulmonary arterial hypertension (PAH)
Paper: Endothelial-to-Mesenchymal Transition Mechanisms in Vascular Remodeling of Pulmonary Hypertension. Xinyi Chen, et al. Int J Mol Sci. 2026 Jun;27(11). PMC13257180, F1
Candidate Homo sapiens genes, from OCR of the figure and alias matching: PAH, MTOR, VWF, TWIST1, BMPR2

Caption: This figure systematically illustrates the multi-pathway molecular mechanisms underlying the development and progression of pulmonary arterial hypertension (PAH). Centered on the pulmonary arteriole, the diagram highlights multiple cell types—such as pulmonary arterial endothelial cells, smooth muscle cells, and fibroblasts—and their pathological alterations in PAH. Key signaling pathways involved include: NO/PGI2 pathway: Diminished nitric oxide (NO) and prostacyclin (PGI2) signaling leads to vasoconstriction, smooth muscle cell (SMC) proliferation, and increased platelet activation. Endothelin-1 (ET-1) and 5-hydroxytryptamine (5-HT) pathway: Elevated levels of ET-1 and 5-HT promote SMC proliferation, fibrosis, and vasoconstriction. TGF-β pathway: Upregulated TGF-β signaling induces endothelial-mesenchymal transition (EndMT), cell proliferation, and activation, thereby contributing to vascular remodeling. BMP pathway: Reduced or mutated bone morphogenetic protein (BMP) signaling impairs endothelial homeostasis and diminishes anti-proliferative effects. mTOR pathway: Hyperactivation of mTOR signaling enhances SMC proliferation, migration, and survival. HIF pathway: Activation of hypoxia-inducible factor (HIF) upregulates the expression of ET-1, TGF-β, and other factors, promoting angiogenesis and vascular remodeling. MicroRNA regulation: Various miRNAs (e.g., miR-124, miR-17-92, miR-204) participate in cellular dysfunction, proliferation, and EndMT by modulating signaling pathways such as BMPR2, Notch, and TGF-β. Furthermore, the figure depicts critical pathological events—including endothelial dysfunction, EndMT, PASMC proliferation and migration, fibroblast activation, and ectopic lymphoid tissue formation—which collectively drive vascular remodeling and disease progression in PAH. Arrows denote the direction of signaling or cellular effects; red arrows indicate pathogenic/promoting effects, blue arrows indicate signaling crosstalk or downstream transmission, green arrows indicate phenotypic transition, and purple arrows indicate microRNA-mediated regulation. Red crosses represent reduced signaling or loss of protective activity, and blunt-ended lines indicate inhibitory regulation. Color coding is used to improve visual distinction of signaling categories and does not necessarily indicate pathway hierarchy or strength of effect
